KANSL1 (KAT8 regulatory NSL complex subunit 1)
Homo sapiens, CollecTRI2

Regulator class: candidate transcription cofactor
Content: signed links from curated resources and from text mining of abstracts (ExTRI2); counts in brackets are statements of an increase or a decrease

Activated targets (1):
- SOD1 (superoxide dismutase 1): ExTRI2; PMID 34286667

Repressed targets (1):
- MMP13 (matrix metallopeptidase 13): ExTRI2; PMID 35727364

Targets with no sign in the literature, given a positive sign by the database's default rules (3):
- MAPT (microtubule associated protein tau): ExTRI2; PMID 26632684
- MTCP1 (mature T cell proliferation 1): ExTRI2; PMID 32167630
- STX17 (syntaxin 17): ExTRI2; PMID 35468045, 35177641
